Regulated operon: rpmE
Organism: Bacillus subtilis 168
Source: DBTBS 4.1

Genes
Genes Synonyms Direction Genome position Function COG ID
rpmE
- 3803081..3803281 COG0254J

Operon evidence: Genome analysis
Reference: Presecan E, et al. (1997), Genbank Z49782

Promoters

No Data

Terminator

Terminator sequence Absolute position Position from stop codon Free energy [kcal/mol] Downstream of
CTCAACAGGCAAGCAGCAGTCTTGCCTGTTTTTTATATTGTCT
     >>>>>>>>>    <<<<<<<<<<
3803043..3803065
16..38
-14.0
rpmE
